Target: TAS2R13
Class: G protein-coupled receptor
Family: Taste 2 receptors
Genes: human TAS2R13

Ligands:
Approved drug: diphenidol (agonist; human; PMID 20022913)
denatonium (agonist; human; PMID 20022913)